Organism: Thermoplasma volcanium (strain ATCC 51530 / DSM 4299 / JCM 9571 / NBRC 15438 / GSS1)

Sub-pathway: spermidine from putrescine
Step 1 of 1: Polyamine aminopropyltransferase, gene speE (TV0418), UniProt Q97BN7, EC 2.5.1.16
  S-adenosyl 3-(methylsulfanyl)propylamine + putrescine = S-methyl-5'-thioadenosine + spermidine + H(+) [RHEA:12721]
  Location: Cytoplasm
  Function: Catalyzes the irreversible transfer of a propylamine group from the amino donor S-adenosylmethioninamine (decarboxy-AdoMet) to putrescine (1,4-diaminobutane) to yield spermidine.
  Evidence for the pathway: by sequence model

Pathway: spermidine biosynthesis (amine and polyamine biosynthesis) in Thermoplasma volcanium (strain ATCC 51530 / DSM 4299 / JCM 9571 / NBRC 15438 / GSS1).
